annonacin
Mus musculus, Comparative Toxicogenomics Database, MeSH C053442

Annonacin results in increased phosphorylation of protein:
- Mapt (PMID 27569447)

Annonacin results in decreased expression of protein:
- Syp (PMID 27569447)

Interactions in context:
- annonacin results in decreased degradation of and results in increased phosphorylation of and affects the localization of MAPT protein mutant form (PMID 24389273)
